LF2+UBA52
Organism: Homo sapiens
Identifier: complex of P0C725_P62987

Regulation collected from pathway and interaction resources:
1. ADRM1+PSMA1+PSMA2+PSMA3+PSMA4+PSMA5+PSMA6+PSMA7+PSMB1+PSMB2+PSMB3+PSMB4+PSMB5+PSMB6+PSMB7+PSMC1+PSMC2+PSMC3+PSMC4+PSMC5+PSMC6+PSMD1+PSMD11+PSMD12+PSMD13+PSMD14+PSMD2+PSMD3+PSMD4+PSMD6+PSMD7+PSMD8+SEM1 complex inhibits LF2+UBA52 [SIGNOR; PMID 15571818]